NPC2 (SGD:S000002204)
GO-CAM causal activity model. Organism: Saccharomyces cerevisiae S288C.

Annotated activities:
- NPC2 acts in intracellular sterol transport [genetic interaction: PMID 16278452]
- NPC2 acts in sterol transport [direct assay: PMID 31543266]
- NPC2 has sphingolipid transfer activity; occurs in vacuole; part of intermembrane sphingolipid transfer (part of microlipophagy) [direct assay, mutant phenotype: PMID 41850403]
- NPC2 has sterol binding [direct assay: PMID 31543266]
Other statements:
- NPC2 (located in fungal-type vacuole lumen) [direct assay: PMID 16278452]
- NPC2 (located in fungal-type vacuole) [high throughput direct assay: PMID 14562095]
- NPC2 (located in fungal-type vacuole) [high throughput direct assay: PMID 26928762]